MNXR160925: Phospholipase A2 (16:0/16:1(9Z)) (phosphatidylcholine)

Reaction: 1-16:0-2-lysophosphatidylcholine + (9Z)-hexadecenoate = Phosphatidylcholine(16:0/16:1(9Z)) + H2O
Not balanced or not checked.
Compounds:
- 1-16:0-2-lysophosphatidylcholine (MNXM1091649; biggM:1agpc160)
- (9Z)-hexadecenoate (MNXM1107900; chebi:32372), C16H29O2, charge -1, SMILES CCCCCC/C=C\CCCCCCCC(=O)[O-]
- Phosphatidylcholine(16:0/16:1(9Z)) (MNXM1093719; biggM:pc1601619Z)
- H2O (WATER; mnx:WATER), H2O, charge 0, SMILES [H]O[H]

The same reaction in each source database:
- BiGG PLA2PC_PALM_HDE_c (Phospholipase A2 (16:0/16:1(9Z)) (phosphatidylcholine)): H+ + Hexadecenoate (n-C16:1) + 1-16:0-2-lysophosphatidylcholine = H2O H2O + Phosphatidylcholine(16:0/16:1(9Z))
